MNXR104481: Spermidine dehydrogenase

Reaction: spermidine + O2 + H2O = propane-1,3-diamine + 4-aminobutanal + H2O2
Mass and charge balanced.
Compounds:
- spermidine (MNXM124; chebi:57834), C7H22N3, charge 3, SMILES [NH3+]CCCC[NH2+]CCC[NH3+]
- O2 (MNXM735438; chebi:15379), O2, charge 0, SMILES O=O
- H2O (WATER; mnx:WATER), H2O, charge 0, SMILES [H]O[H]
- propane-1,3-diamine (MNXM350; chebi:57484), C3H12N2, charge 2, SMILES [NH3+]CCC[NH3+]
- 4-aminobutanal (MNXM422; chebi:58264), C4H10NO, charge 1, SMILES [NH3+]CCCC=O
- H2O2 (MNXM732620; chebi:16240), H2O2, charge 0, SMILES [H]OO[H]
EC numbers: 1.5.3.14 (polyamine oxidase (propane-1,3-diamine-forming)); 1.5.99.6 (spermidine dehydrogenase)

The same reaction in each source database:
- BiGG SPDH (Spermidine dehydrogenase): 1 3 Diaminopropane C3H12N2 + 4-Aminobutanal + Hydrogen peroxide = H2O H2O + O2 O2 + Spermidine
- BiGG SPMDOX (Spermidine:(acceptor) oxidoreductase): 4-Aminobutanal + Hydrogen peroxide + 1 3 Diaminopropane C3H12N2 = H2O H2O + O2 O2 + Spermidine
- KEGG R01914 (spermidine:(acceptor) oxidoreductase): Spermidine + Oxygen + H2O <=> 1,3-Diaminopropane + 4-Aminobutyraldehyde + Hydrogen peroxide
- MetaCyc RXN-10747: spermidine + dioxygen + H2O => propane-1,3-diamine + 4-aminobutanal + hydrogen peroxide
- Rhea 25820: spermidine + O2 + H2O = 4-aminobutanal + propane-1,3-diamine + H2O2
- SABIO-RK 1968: H2O + O2 + Spermidine = H2O2 + 4-Aminobutanal + 1,3-Diaminopropane
- ModelSEED rxn01401 (spermidine:(acceptor) oxidoreductase; MPAO; R01914; Spermidine:(acceptor) oxidoreductase; maize PAO; polyamine oxidase (propane-1,3-diamine-forming); spermidine dehydrogenase; spermidine:oxygen oxidoreductase (propane-1,3-diamine-forming)): H2O + O2 + Spermidine = H2O2 + 4-Aminobutanal + 1,3-Propanediamine
- ModelSEED rxn21097 (maize PAO; MPAO; RXN-10747.e; Spermidine:(acceptor) oxidoreductase; polyamine oxidase (propane-1,3-diamine-forming); spermidine dehydrogenase; spermidine:(acceptor) oxidoreductase; spermidine:oxygen oxidoreductase (propane-1,3-diamine-forming)): H2O + O2 + Spermidine = H2O2 + 4-Aminobutanal + 1,3-Propanediamine
- ModelSEED rxn33467 (Spermidine:(acceptor) oxidoreductase; MPAO; maize PAO; polyamine oxidase (propane-1,3-diamine-forming); rxn677_x; spermidine dehydrogenase; spermidine:(acceptor) oxidoreductase; spermidine:oxygen oxidoreductase (propane-1,3-diamine-forming)): H2O + O2 + Spermidine = H2O2 + 4-Aminobutanal + 1,3-Propanediamine
- ModelSEED rxn34581 (spermidine dehydrogenase; MPAO; R_SPDH; Spermidine:(acceptor) oxidoreductase; maize PAO; polyamine oxidase (propane-1,3-diamine-forming); spermidine:(acceptor) oxidoreductase; spermidine:oxygen oxidoreductase (propane-1,3-diamine-forming)): H2O + O2 + Spermidine = H2O2 + 4-Aminobutanal + 1,3-Propanediamine
- VMH SPMDOX: Water + O2 + Spermidine => trimethylenediaminium + Hydrogen peroxide + 4-Aminobutanal
